sodium molybdate(VI)
Homo sapiens, Comparative Toxicogenomics Database, MeSH C024687

Interactions in context:
- sodium molybdate(VI) promotes the reaction [Tetrachlorodibenzodioxin binds to AHR protein] (PMID 3040233)
- [sodium molybdate(VI) results in increased abundance of molybdate] which results in decreased activity of PTPN1 protein (PMID 34320920)
- [sodium molybdate(VI) results in increased abundance of molybdate] which results in decreased activity of XDH protein (PMID 34320920)

Effects on cell and tissue processes:
- [sodium molybdate(VI) results in increased abundance of molybdate] which results in decreased cellular metabolic process, in Hep G2 Cells (PMID 34320920)
- [sodium molybdate(VI) results in increased abundance of molybdate] which results in decreased cellular metabolic process, in HEK293 Cells (PMID 34320920)
- [sodium molybdate(VI) results in increased abundance of molybdate] which results in decreased phosphatase activity, in Hep G2 Cells (PMID 34320920)
- [sodium molybdate(VI) results in increased abundance of molybdate] which results in decreased phosphatase activity, in HEK293 Cells (PMID 34320920)
- [sodium molybdate(VI) results in increased abundance of molybdate] which affects reactive oxygen species metabolic process, in Hep G2 Cells (PMID 34320920)
- [sodium molybdate(VI) results in increased abundance of molybdate] which affects reactive oxygen species metabolic process, in HEK293 Cells (PMID 34320920)
- [[sodium molybdate(VI) results in increased abundance of molybdate] which affects reactive oxygen species metabolic process] which results in increased abundance of Reactive Oxygen Species, in Hep G2 Cells (PMID 34320920)
- [[sodium molybdate(VI) results in increased abundance of molybdate] which affects reactive oxygen species metabolic process] which results in increased abundance of Reactive Oxygen Species, in HEK293 Cells (PMID 34320920)
